Reaction: Simvastatin + Lovastatin esterase <-> Enzyme-ligand complex (SABIO-RK)

Penicillium chrysogenum: Carboxylic ester hydrolases (EC 3.1.1), PcEST (B6H6L7). Source: Structural insights into the catalytic mechanism of lovastatin hydrolase (PMID 31839596).
  - Simvastatin + Lovastatin esterase => Enzyme-ligand complex